Pathway figure: BAP1-mediated malignant signaling
Paper: Ubiquitin–proteasome system-targeted therapy for uveal melanoma: what is the evidence?. Chen-xi Zhao, et al. Acta Pharmacol Sin. 2021 Feb;42(2):179-188. PMC8027653, F1
Possible Homo sapiens genes, matched automatically to the figure's text: HCFC1, BAP1, E2F1, RBL1, CCNA2, CDC25A, CCND1, CCNE1, ITPR3

Caption: a BAP1/HCFC1-transactivated E2F1 target genes, together with the deubiquitination of histones H2A, induce the transcription of CCND1 and CCNE1 resulting in tumor growth and cell invasion. b The NF-κB pathway triggers HLA class I-mediated inflammation in UM resulting in poor survivals, which could be blocked by BAP1. c BAP1-mediated deubiquitination of ITPR3 induces the calcium release from the ER into the cytoplasm and mitochondria, directing cells to apoptosis.
